linoleoyl-CoA(4-) (Homo sapiens): relations recorded in HumanCyc
Pathway Commons derived these pairs by rule from the database's reactions. Any PMIDs belong to those reactions, and may not test the pair.

linoleoyl-CoA(4-) is used to produce cholesteryl linoleate.
linoleoyl-CoA(4-) reacts with cholesterol.